Type: protein
Organism: Homo sapiens

Curated causal relations that act on it:
Daunorubicin hydrochloride (chemical) down-regulates the activity of [this protein] by chemical inhibition.
  Evidence (PMID 1963303; Homo sapiens): DNA topoisomerase II as the primary target of anti-tumor anthracyclines.Such studies have also given evidence of the peculiar features of the drug interference with DNA topoisomerase II activity. In contrast to other cytotoxic topoisomerase II inhibitors (acridines, epipodophyllotoxins), anthracyclines produce persistent DNA cleavable complexes. This property is more evident with doxorubicin derivatives than with daunorubicin derivatives.

etoposide (chemical) down-regulates the activity of [this protein] by chemical inhibition.
  Evidence (PMID 16101488; Homo sapiens): Etoposide is an important chemotherapeutic agent that is used to treat a wide spectrum of human cancers. It has been in clinical use for more than two decades and remains one of the most highly prescribed anticancer drugs in the world. The primary cytotoxic target for etoposide is topoisomerase II.

idarubicin (chemical) down-regulates the activity of [this protein] by chemical inhibition.
  Evidence (PMID 20824055; Homo sapiens): Topoisomerase II (Top2) is a nuclear enzyme involved in several metabolic processes of DNA. Chemotherapy agents that poison Top2 are known to induce persistent protein-mediated DNA double strand breaks (DSB). In this report, by using knock down experiments, we demonstrated that Top2α was largely responsible for the induction of γH2AX and cytotoxicity by the Top2 poisons idarubicin and etoposide in normal human cells.

teniposide (chemical) down-regulates the activity of [this protein] by chemical inhibition.
  Evidence (PMID 1329225; Homo sapiens): Recognition of transient DNA breaks induced by teniposide, etoposide, and other podophyllotoxin analogues established not only that their site of activity was DNA but also that their cytotoxic effect was dose-dependent. Extensive investigation has further indicated that a primary mechanism of action of these agents involves inhibition of the catalytic activity of eukaryote topoisomerase II and, more important, the consequent stabilization of the normally transient covalent intermediate formed between the DNA substrate and the enzyme.

valrubicin (chemical) down-regulates the activity of [this protein] by chemical inhibition.
  Evidence (PMID 16019763; Homo sapiens, urinary bladder cell line): Valrubicin (N-trifluoroacetyladriamycin-14-valerate) is a semi-synthetic derivative of the anthracycline doxorubicin. Valrubicin inhibits the incorporation of nucleosides into nucleic acids, causing extensive chromosomal damage and cell-cycle arrest in the G2 phase. Its principal metabolites inhibit topoisomerase II, thus arresting DNA synthesis.

ATM (Serine-protein kinase ATM) destabilizes [this protein] by phosphorylation at Ser1135 (HDDSSSDsGTPSGPD).
  Evidence (PMID 32015321; Homo sapiens): Specifically, DNA damage signal, triggered by teniposide (VM-26) treatment, activates ATM, cooperating with CK1 to phosphorylate TOP2β on Ser1134 and Ser1130, respectively, in a canonical degron motif to facilitate β-TrCP binding and subsequent degradation.ATM binds with and phosphorylates TOP2β at Ser1134 to promote its degradation by VM-26.

CSNK1D (Casein kinase I isoform delta) destabilizes [this protein] by phosphorylation at Ser1132 (QNQHDDSsSDSGTPS).
  Evidence (PMID 32015321; Homo sapiens): Specifically, DNA damage signal, triggered by teniposide (VM-26) treatment, activates ATM, cooperating with CK1 to phosphorylate TOP2β on Ser1134 and Ser1130, respectively, in a canonical degron motif to facilitate β-TrCP binding and subsequent degradation.CK1 binds with and phosphorylates TOP2β at Ser1130 to promote its degradation by VM-26.

SCF-betaTRCP (complex: SKP1, CUL1, BTRC) destabilizes [this protein] by polyubiquitination.
  Evidence (PMID 32015321; Homo sapiens, HEK-293 cell): Specifically, DNA damage signal, triggered by teniposide (VM-26) treatment, activates ATM, cooperating with CK1 to phosphorylate TOP2β on Ser1134 and Ser1130, respectively, in a canonical degron motif to facilitate β-TrCP binding and subsequent degradation.ATM binds with and phosphorylates TOP2β at Ser1134 to promote its degradation by VM-26.

Regulated entity: TOP2B
Identifier: Q02880
Protein name: DNA topoisomerase 2-beta